An enzyme

## Reaction
  GDP-beta-L-fucose + [protein]-(L-serine/L-threonine) = GDP + [protein]-3-O-(alpha-L-fucosyl)-(L-serine/L-threonine)

## Reactions in KEGG
  GDP-L-fucose + [Protein]-L-serine <=> GDP + G13052 (R09295)

## Substrates
  GDP-beta-L-fucose; [protein]-(L-serine/L-threonine)

## Products
  GDP; [protein]-3-O-(alpha-L-fucosyl)-(L-serine/L-threonine)

## Pathways
  Other types of O-glycan biosynthesis (map00514)

Name of this enzyme: peptide-O-fucosyltransferase
EC 2.4.1.221
Class: Transferases > Glycosyltransferases > Hexosyltransferases
Systematic name: GDP-beta-L-fucose:protein-(L-serine/L-threonine) O-alpha-L-fucosyltransferase (configuration-inverting)
Also called: GDP-L-fucose:polypeptide fucosyltransferase; GDP-fucose protein O-fucosyltransferase; GDP-fucose:polypeptide fucosyltransferase; POFUT1 (gene name); POFUT2 (gene name); FUT10 (gene name, now POFUT3); FUT11 (gene name, now POFUT4)

## Comment
  The enzyme, found in animals and plants, is involved in the biosynthesis of O-fucosylated proteins. In EGF domains, the attachment of O-linked fucose to serine or threonine occurs within the sequence Cys-Xaa-Xaa-Gly-Gly-Ser/Thr-Cys. The POFUT3 and POFUT4 proteins modify EMI domains.

## Orthologs
  peptide-O-fucosyltransferase (FUT10, POFUT3, K09669): human POFUT3
  peptide-O-fucosyltransferase (FUT11, POFUT4, K11257): human POFUT4
  peptide-O-fucosyltransferase (POFUT1_2, K03691): human POFUT2, POFUT1; Arabidopsis AT1G17270, AT1G53770, AT5G50420

## History
  EC 2.4.1.221 created 2002, modified 2022

## References
  Wang Y and Spellman MW. Purification and characterization of a GDP-fucose:polypeptide fucosyltransferase from Chinese hamster ovary cells. J Biol Chem 273:8112-8 (1998) PMID:9525914
  Wang Y et al. Modification of epidermal growth factor-like repeats with O-fucose. Molecular cloning and expression of a novel GDP-fucose protein O-fucosyltransferase. J Biol Chem 276:40338-45 (2001) PMID:11524432
  Wang Y et al. Identification of a GDP-L-fucose:polypeptide fucosyltransferase and enzymatic addition of O-linked fucose to EGF domains. Glycobiology 6:837-42 (1996) PMID:9023546
  Hofsteenge J et al. C-mannosylation and O-fucosylation of the thrombospondin type 1 module. J Biol Chem 276:6485-98 (2001) PMID:11067851
  Valero-Gonzalez J et al. A proactive role of water molecules in acceptor recognition by protein O-fucosyltransferase 2. Nat Chem Biol 12:240-6 (2016) PMID:26854667
  Zentella R et al. The Arabidopsis O-fucosyltransferase SPINDLY activates nuclear growth repressor DELLA. Nat Chem Biol 13:479-485 (2017) PMID:28244988
  Lopaticki S et al. Protein O-fucosylation in Plasmodium falciparum ensures efficient infection of mosquito and vertebrate hosts. Nat Commun 8:561 (2017) PMID:28916755
  Hao H et al. FUT10 and FUT11 are protein O-fucosyltransferases that modify protein EMI domains. Nat Chem Biol 21:598-610 (2025) PMID:39775168
